Organism: Mus musculus
Source: TRRUST v2
Content: regulatory links found by sentence-based text mining and checked by hand

Activated targets (1):
- Nanog (Nanog homeobox): PMID 18757296

Transcription factor: Zfp281 (zinc finger protein 281)
